varespladib
Bitis gabonica, Comparative Toxicogenomics Database, MeSH C117948

Effects on cell and tissue processes:
- varespladib results in decreased phospholipase A2 activity (PMID 27571102)
